Caption: Association network of pathways in human ALS from frontal cortex, spinal cord, and serum. Significantly enriched KEGG pathways were combined and visualized in a network. KEGG pathways are represented by nodes, and shared gene content between pathways are represented by edges. Node shape indicates the tissue source of the enriched pathways: octagon (frontal cortex, spinal cord, serum), hexagon (frontal cortex, spinal cord), square (frontal cortex, serum), circle (frontal cortex), diamond (spinal cord), and triangle (serum). The size of each node denotes the number of miRNAs in that pathway, while the color gradient represents –log10(P-value) (see color scale, yellow to red). All networks were organized by the Edge-weighted Spring Embedded layout in Cytoscape with minimal manual node rearrangement for visibility. Background colors delimit highly inter-connected subnetworks identified by the Cytoscape MCODE app (): green (brain function), gray (neurotransmitter systems), purple (intracellular signaling cascades), blue (cancer related), and pink (stem cell renewal). Non-clustered pathways are arranged at the bottom. FC, frontal cortex; SC, spinal cord.
Paper: Extracellular Vesicles in Serum and Central Nervous System Tissues Contain microRNA Signatures in Sporadic Amyotrophic Lateral Sclerosis. Ting-wen Lo, et al. Front Mol Neurosci. 2021;14:739016. PMC8586523, F4
Pathway figure: Extracellular Vesicles in Serum and Central Nervous System Tissues Contain microRNA Signatures in Sporadic Amyotrophic Lateral Sclerosis
